Organism: Pseudomonas aeruginosa PAO1
Location: Cytoplasmic
General function: regulation of transcription, DNA-templated
Specific function: sequence-specific DNA binding transcription factor activity, sequence-specific DNA binding

Protein: DguR (dguR, PA5085)